Left side:
- O-glutamyl-N(6)-hydroxy-L-lysine [O-glutamyl-N6-hydroxy-L-lysine zwitterion]: CHEBI:195216; formula C11H21N3O6, charge 0; SMILES [NH3+][C@@H](CCCCNOC(=O)[C@@H]([NH3+])CCC(=O)[O-])C(=O)[O-]
Right side:
- 1-L-glutamo-2-N(6-)L-lysinohydrazine [1-L-glutamo-2-N6-L-lysinohydrazine(2−)]: CHEBI:195186; formula C11H19N3O6, charge -2; SMILES [NH3+][C@@H](CCCCNN[C@@H](CCC(=O)[O-])C(=O)[O-])C(=O)[O-]
- 2 x H(+) [hydron]: CHEBI:15378; formula H, charge 1; SMILES [H+]
Reaction SMILES (left to right): [NH3+][C@@H](CCCCNOC(=O)[C@@H]([NH3+])CCC(=O)[O-])C(=O)[O-]>>[NH3+][C@@H](CCCCNN[C@@H](CCC(=O)[O-])C(=O)[O-])C(=O)[O-].[H+].[H+]
Status: approved, chemically balanced.

Enzymes curated in Swiss-Prot (2 proteins, 2 organisms):
- Rhodococcus jostii (strain RHA1): RHA1_ro08652, Hydrazine synthase RHS1 (Q0RYE0; physiological direction left-to-right; experimental; PMID:34893622)
- Streptomyces candidus: pyrN, Hydroxylysine--glutamate ligase / hydrazine synthase PyrN (A0A516ELE7; physiological direction left-to-right; experimental; PMID:34893622)

Literature: PMID:34893622

These participants make up RHEA:76399: O-glutamyl-N(6)-hydroxy-L-lysine = 1-L-glutamo-2-N(6-)L-lysinohydrazine + 2 H(+)
